Cytoplasmic and mitochondrial main metabolic routes of glucose and FA catabolism in WT and db/db hearts
Metabolic remodelling of glucose, fatty acid and redox pathways in the heart of type 2 diabetic mice. Sonia Cortassa, et al. J Physiol. ;598(7):1393-1415. PMC7739175, F5

Displayed are glucose and FA degradation pathways, including the urea cycle (highlighted blue) in both cytoplasmic and mitochondrial compartments. Also present in the scheme is the impact of different pathways, e.g. polyol, pentose phosphate, TCA cycle, β-oxidation, on the redox status (NADPH, ROS). Depicted in red and green are the pathway location and relative levels of metabolites in diabetic vs. WT hearts subjected to the GIP condition. In db/db hearts subjected to GI, Palm addition elicited metabolite accumulation (red: P < 0.05) or depletion (green: P < 0.05) with respect to WT. The quantitative assessment of metabolite levels (in mM) is shown in and . GSH, reduced glutathione; GSSG, oxidized glutathione; Trx, thioredoxin; Trx(SH)2, reduced thioredoxin.
